Equation: (4S)-limonene + A + H2O = (4S)-perillyl alcohol + AH2
Left side:
- (4S)-limonene: CHEBI:15383; formula C10H16, charge 0; SMILES C=C(C)[C@@H]1CC=C(C)CC1
- A [hydrogen acceptor]: CHEBI:13193; formula R, charge 0; SMILES *
- H2O [water]: CHEBI:15377; formula H2O, charge 0; SMILES O
Right side:
- (4S)-perillyl alcohol [(S)-(−)-perillyl alcohol]: CHEBI:10782; formula C10H16O, charge 0; SMILES C=C(C)[C@@H]1CC=C(CO)CC1
- AH2 [hydrogen donor]: CHEBI:17499; formula H2R, charge 0; SMILES [H]*[H]
Reaction SMILES (left to right): [H][C@@]1(C(=C)C)CC=C(C)CC1.*.[H]O[H]>>C=C(C)[C@@H]1CC=C(CO)CC1.[H]*[H]
Status: approved, chemically balanced.

Enzymes curated in Swiss-Prot (2 proteins, 1 organisms):
- Castellaniella defragrans (strain DSM 12143 / CCUG 39792 / 65Phen) (Alcaligenes defragrans): ctmB (W8X092; physiological direction left-to-right; experimental; PMID:29716998); ctmA (W8X9R6; physiological direction left-to-right; experimental; PMID:29716998)

Literature: PMID:24952578, PMID:29716998

Enzyme classification: EC 1.17.99.8, limonene dehydrogenase
Cross-references: KEGG R12591
Rhea entry RHEA:62564.
